lipopolysaccharide, E coli O55-B5
Pagrus major, Comparative Toxicogenomics Database, MeSH C482199

Lipopolysaccharide, E coli O55-B5 results in increased expression of mRNA:
- HAMP (PMID 22610821)
